GDPD2 (Homo sapiens): relations recorded in Comparative Toxicogenomics Database
Gene-to-gene relations here were derived automatically, often by joining two papers through a shared chemical. They need not mean that one gene acts on the other.

GDPD2 has its expression controlled by NOG [PMID 27188386].
GDPD2 has its state changed by CXCL8 [PMID 25435355, 28238931]; HSPA1A [PMID 25435355, 31730894].
GDPD2 is affected by 4,4'-sulfonyldiphenol [PMID 31601247]; aristolochic acid A [PMID 33212167]; benzo[a]pyrene [PMID 25435355, 27901495]; bis(2-ethylhexyl) phthalate [PMID 31163220]; bisphenol A [PMID 31601247]; carbamazepine [PMID 25979313]; dorsomorphin [PMID 27188386]; entinostat [PMID 26272509, 27188386]; prothioconazole [PMID 35048155]; sodium arsenite [PMID 34032870]; triclosan [PMID 30510588]; valproic acid [PMID 24935251, 25979313].